Organism: multiple species (generic pathway)

Steps (the source gives no order; links and order are inferred where one step's product is used by another):

Step 1: Truncation
Inputs: 2 SCW full length
Outputs: 2 SCW + proSCW
Location: Golgi apparatus
Catalysed by: FUR1
Where:
  SCW full length (as a complex) = complex of SCW full length
  SCW full length: family of Drosophila melanogaster scw
  SCW (as a complex) = complex of SCW
  SCW: family of Drosophila melanogaster scw
  proSCW = complex of 2 SCW, 2 ?
  ? (as a complex) = complex of ?
  FUR1: family of Drosophila melanogaster Fur1
Next: step 2

Step 2: Transport
Inputs: proSCW [Golgi apparatus]
Outputs: proSCW
Next: step 3

Step 3: Dissociation
Inputs: proSCW
Outputs: 2 ? + 2 SCW
Next: step 4, step 8

Step 4: Heterodimer association
Inputs: TSG + 2 SCW + SOG
Outputs: SOG/TSG SCW dimer
Where:
  TSG: family of Drosophila melanogaster tsg
  SOG: family of Drosophila melanogaster sog
  SOG/TSG SCW dimer = complex of SOG, 2 SCW, TSG
Next: step 5

Step 5: Dissociation
Inputs: SOG/TSG SCW dimer
Outputs: TSG + 2 SCW + SOG
Catalysed by: TLD
Where:
  TLD: family of Drosophila melanogaster tld
Next: step 4, step 8

Step 6: State transition
Inputs: SAX
Outputs: 2 SAX
Location: endoplasmic reticulum
Where:
  SAX: family of Drosophila melanogaster sax
  SAX (as a complex) = complex of SAX
Next: step 7

Step 7: Transport
Inputs: 2 SAX [endoplasmic reticulum]
Outputs: 2 SAX [cytosol]
Next: step 8

Step 8: Heterodimer association
Inputs: 2 SAX [cytosol] + 2 SCW
Outputs: SCW/ SAX [cytosol]
Where:
  SCW/ SAX = complex of 2 SAX, 2 SCW
Next: step 11

Step 9: State transition
Inputs: PUT
Outputs: 2 PUT
Location: endoplasmic reticulum
Where:
  PUT: family of Drosophila melanogaster put
  PUT (as a complex) = complex of PUT
Next: step 10

Step 10: Transport
Inputs: 2 PUT [endoplasmic reticulum]
Outputs: 2 PUT [cytosol]
Next: step 11

Step 11: Heterodimer association
Inputs: SCW/ SAX + 2 PUT
Outputs: SAX/SCW/ PUT
Location: cytosol
Where:
  SAX/SCW/ PUT = complex of 2 PUT, 2 SAX, 2 SCW
Next: step 12

Step 12: State transition
Inputs: SAX/SCW/ PUT + 10 ATP
Outputs: 10 ADP + phosphoSAX/ SCW/ PUT
Location: cytosol
Catalysed by: PUT
Where:
  phosphoSAX/ SCW/ PUT = complex of 2 SCW, 2 SAX, 2 PUT
Next: step 13

Step 13: Heterodimer association
Inputs: MAD + phosphoSAX/ SCW/ PUT
Outputs: SCW/PUT_ phosphoSAX MAD
Location: cytosol
Where:
  MAD: family of Drosophila melanogaster Mad
  SCW/PUT_ phosphoSAX MAD = complex of 2 PUT, MAD, 2 SAX, 2 SCW
Next: step 14

Step 14: State transition
Inputs: SCW/PUT_ phosphoSAX MAD + 2 ATP
Outputs: SCW/PUT_ phosphoSAX phosphoMAD + 2 ADP
Location: cytosol
Catalysed by: SAX
Where:
  SCW/PUT_ phosphoSAX phosphoMAD = complex of MAD, 2 SCW, 2 SAX, 2 PUT
Next: step 15

Step 15: Dissociation
Inputs: SCW/PUT_ phosphoSAX phosphoMAD
Outputs: MAD + phosphoSAX/ SCW/ PUT
Location: cytosol
Next: step 23, step 13, step 16

Step 16: State transition
Inputs: MAD
Outputs: 3 MAD
Location: cytosol
Where:
  MAD (as a complex) = complex of MAD
Next: step 17

Step 17: State transition
Inputs: MED + 3 MAD
Outputs: MAD + MED/ phosphoMAD
Location: cytosol
Where:
  MED: family of Drosophila melanogaster Mad, Med
  MED/ phosphoMAD = complex of MED, 2 MAD
Next: step 18, step 23, step 16

Step 18: Transport
Inputs: MED/ phosphoMAD [cytosol]
Outputs: MED/ phosphoMAD [nucleus]
Next: step 27, step 28, step 19

Step 19: Dissociation
Inputs: MED/ phosphoMAD
Outputs: MAD + MED
Location: nucleus
Catalysed by: PPM1A | PDP
Where:
  PPM1A: family of Drosophila melanogaster alph
  PDP: family of Drosophila melanogaster Pdp
Next: step 20, step 21, step 22

Step 20: Transport
Inputs: MED [nucleus]
Outputs: MED [cytosol]
Next: step 17

Step 21: Transport
Inputs: MAD [nucleus]
Outputs: MAD [cytosol]
Next: step 13

Step 22: Transport
Inputs: MAD [nucleus]
Outputs: MAD [cytosol]
Next: step 13

Step 23: Heterodimer association
Inputs: MAD + LACK
Outputs: phosphoMAD LACK
Location: cytosol
Where:
  LACK: family of Drosophila melanogaster Smurf
  phosphoMAD LACK = complex of LACK, MAD
Next: step 24

Step 24: State transition
Inputs: phosphoMAD LACK
Outputs: phosphoMAD LACK
Location: cytosol
Catalysed by: LACK
Next: step 25

Step 25: Dissociation
Inputs: phosphoMAD LACK
Outputs: LACK + MAD
Location: cytosol
Next: step 23, step 26

Step 26: State transition
Inputs: MAD
Outputs: (degraded)
Location: cytosol

Step 27: Heterodimer association
Inputs: NEJ + MED/ phosphoMAD
Outputs: NEJ/MED/ phosphoMAD
Location: nucleus
Where:
  NEJ: family of Drosophila melanogaster nej
  NEJ/MED/ phosphoMAD = complex of MED, NEJ, 2 MAD

Step 28: Heterodimer association
Inputs: SHN + MED/ phosphoMAD
Outputs: SHN/MED/ phosphoMAD
Location: nucleus
Where:
  SHN/MED/ phosphoMAD = complex of MED, 2 MAD, SHN

These steps make up the pathway: SCW_signaling_pathway
PANTHER Pathway P06216